# Maestro heat like repeat containing
Organism: Homo sapiens
Source: HGNC, mainclass

Members (9):
MRO, MROH1, MROH2A, MROH2B, MROH5, MROH6, MROH7, MROH8, MROH9